Regulon: BglR regulon
Organism: Deinococcus geothermalis DSM 11300
Source: RegPrecise 3
Regulator type: Transcription factor
Regulation mode: repressor
Size: 5 genes in 2 operons
Method: comparative genomics reconstruction; positions are relative to the first gene's start codon
Biological process: Beta-glucosides utilization
Effector: Beta-glucoside
Regulator family: LacI
Regulator locus tag: Dgeo_2858
Regulog: BglR - Deinococcus-Thermus

Regulated operons:
- bglR. Site: TTTTGCAACCGCTTTCAGAT at -31 (score 5.8). Genes: bglR (Dgeo_2858): Transcriptional regulator for beta-glucoside utilization, LacI family.
- bglE-bglF-bglG-bglB. Site: GTTGACAAGCGCTTTCAAAG at -147 (score 5.6). Genes: bglE (Dgeo_2859): Predicted beta-glucoside ABC transporter, periplasmic component; bglF (Dgeo_2860): Predicted beta-glucoside ABC transporter, permease component; bglG (Dgeo_2861): Predicted beta-glucoside ABC transporter, permease component; bglB (Dgeo_2862): Beta-glucosidase (EC 3.2.1.21).
